Lipoprotein biosynthesis (diacylglyceryl transfer) in Frankia casuarinae (strain DSM 45818 / CECT 9043 / HFP020203 / CcI3)

Class: Protein modification

Member: Phosphatidylglycerol--prolipoprotein diacylglyceryl transferase, gene lgt (Francci3_3014), UniProt Q2J8M1, EC 2.5.1.145
  L-cysteinyl-[prolipoprotein] + a 1,2-diacyl-sn-glycero-3-phospho-(1'-sn-glycerol) = an S-1,2-diacyl-sn-glyceryl-L-cysteinyl-[prolipoprotein] + sn-glycerol 1-phosphate + H(+) [RHEA:56712]
  Location: Cell membrane; Multi-pass membrane protein
  Evidence for the pathway: by sequence model
